FKS1 (SGD:S000004334)
Organism: Saccharomyces cerevisiae S288C
Type: Gene Ontology causal activity model

Annotated activities:
- FKS1 has 1,3-beta-D-glucan synthase activity [PMID 7528927]
- FKS1 acts in regulation of cell size [PMID 17302939]
- FKS1 acts in (1->3)-beta-D-glucan biosynthetic process [PMID 7528927]
- FKS1 acts in positive regulation of endocytosis [PMID 14593073]
Other statements:
- (1->3)-beta-D-glucan biosynthetic process
- FKS1 (located in actin cortical patch) [PMID 11856368]
- FKS1 (located in cell periphery) [PMID 26928762]
- FKS1 (located in cellular bud neck) [PMID 11856368]
- FKS1 (located in cellular bud tip) [PMID 11856368]
- FKS1 (located in cellular bud) [PMID 26928762]
- FKS1 (located in mitochondrion) [PMID 16823961]
- FKS1 (located in plasma membrane) [PMID 17507646]
- FKS1 (part of 1,3-beta-D-glucan synthase complex) [PMID 7983071]